iECO111_1330: Glycolysis/Gluconeogenesis
Organism: Escherichia coli O111:H- str. 11128
22 reactions and 31 genes.

1. Enolase (ENO), EC 4.2.1.11
   D-Glycerate 2-phosphate <=> H2O + Phosphoenolpyruvate  (cytosol)
   Genes: eno [ECO111_3503]

2. Pyruvate kinase (PYK), EC 2.7.1.40
   ADP + H+ + Phosphoenolpyruvate => ATP + Pyruvate  (cytosol)
   Genes: pykA [ECO111_2362] or pykF [ECO111_2145]

3. Pyruvate dehydrogenase (PDH), EC 1.8.1.4, 1.2.1.51, 1.2.4.1, 2.3.1.12
   CoA + NAD+ + Pyruvate => Acetyl-CoA + CO2 + NADH  (cytosol)
   Genes: aceE [ECO111_0115] and aceF [ECO111_0116] and lpd [ECO111_0117]

4. Phosphoenolpyruvate synthase (PPS), EC 2.7.9.2
   ATP + H2O + Pyruvate => AMP + 2 H+ + Phosphoenolpyruvate + Phosphate  (cytosol)
   Genes: pps [ECO111_2172]

5. Glucose-1-phosphatase (G1PPpp), EC 3.1.3.10
   D-Glucose 1-phosphate + H2O => D-Glucose + Phosphate  (periplasm)
   Genes: agp [ECO111_1113]

6. Phosphoglycerate mutase (PGM), EC 5.4.2.1, 5.4.2.11, 5.4.2.12
   D-Glycerate 2-phosphate <=> 3-Phospho-D-glycerate  (cytosol)
   Genes: gpmI [ECO111_4437] or ytjC [ECO111_5256] or gpmA [ECO111_0765]

7. Phosphoglycerate kinase (PGK), EC 2.7.2.3
   3-Phospho-D-glycerate + ATP <=> 3-Phospho-D-glyceroyl phosphate + ADP  (cytosol)
   Genes: pgk [ECO111_3662]

8. Glyceraldehyde-3-phosphate dehydrogenase (GAPD), EC 1.2.1.12, 1.2.1.59
   Glyceraldehyde 3-phosphate + NAD+ + Phosphate <=> 3-Phospho-D-glyceroyl phosphate + H+ + NADH  (cytosol)
   Genes: gapA [ECO111_2282]

9. Fructose 6-phosphate aldolase (F6PA), EC 4.1.2
   D-Fructose 6-phosphate <=> Dihydroxyacetone + Glyceraldehyde 3-phosphate  (cytosol)
   Genes: fsaA [ECO111_0893] or fsaB [ECO111_4772]

10. Fructose-bisphosphate aldolase (FBA), EC 4.1.2.13
   D-Fructose 1,6-bisphosphate <=> Dihydroxyacetone phosphate + Glyceraldehyde 3-phosphate  (cytosol)
   Genes: fbaB [ECO111_2813] or fbaA [ECO111_3661]

11. Triose-phosphate isomerase (TPI), EC 5.3.1.1
   Dihydroxyacetone phosphate <=> Glyceraldehyde 3-phosphate  (cytosol)
   Genes: tpiA [ECO111_4742]

12. Fructose-bisphosphatase (FBP), EC 3.1.3.11
   D-Fructose 1,6-bisphosphate + H2O => D-Fructose 6-phosphate + Phosphate  (cytosol)
   Genes: glpX [ECO111_4748] or fbp [ECO111_5117] or yggF [ECO111_3671]

13. Phosphofructokinase (PFK), EC 2.7.1.11
   ATP + D-Fructose 6-phosphate => ADP + D-Fructose 1,6-bisphosphate + H+  (cytosol)
   Genes: pfkA [ECO111_4739] or pfkB [ECO111_2233]

14. Glucose-6-phosphate isomerase (PGI), EC 5.3.1.9
   D-Glucose 6-phosphate <=> D-Fructose 6-phosphate  (cytosol)
   Genes: pgi [ECO111_4847]

15. Glucose-6-phosphate phosphatase (G6PP), EC 3.1.3.9, 3.1.3.58
   D-Glucose 6-phosphate + H2O => D-Glucose + Phosphate  (cytosol)
   Genes: ybiV [ECO111_0890]

16. Hexokinase (D-glucose:ATP) (HEX1), EC 2.7.1.1, 2.7.1.2
   ATP + D-Glucose => ADP + D-Glucose 6-phosphate + H+  (cytosol)
   Genes: glk [ECO111_3125]

17. 1,4-alpha-glucan branching enzyme (glycogen -> bglycogen) (GLBRAN2), EC 2.4.1.18
   Glycogen => Branching glycogen  (cytosol)
   Genes: glgB [ECO111_4243]

18. Glycogen phosphorylase (GLCP2), EC 2.4.1.1
   Branching glycogen + Phosphate => D-Glucose 1-phosphate  (cytosol)
   Genes: malP [ECO111_4226]

19. Glucose-1-phosphate adenylyltransferase (GLGC), EC 2.7.7.27
   ATP + D-Glucose 1-phosphate + H+ => ADPglucose + Diphosphate  (cytosol)
   Genes: glgC [ECO111_4241]

20. Glycogen synthase (ADPGlc) (GLCS1), EC 2.4.1.21
   ADPglucose => ADP + Glycogen + H+  (cytosol)
   Genes: glgA [ECO111_4240]

21. Glycogen phosphorylase (GLCP)
   Glycogen + Phosphate => D-Glucose 1-phosphate  (cytosol)
   Genes: malP [ECO111_4226]

22. Glycogen debranching enzyme (bglycogen -> glycogen) (GLDBRAN2), EC 2.4.1.18
   Branching glycogen => Glycogen  (cytosol)
   Genes: glgX [ECO111_4242]

Genes: eno, fsaA, fsaB, fbaB, fbaA, glpX, fbp, yggF, agp, ybiV, gapA, glgB, malP, glgA, glgX, glgC, glk, aceE, aceF, lpd, pfkA, pfkB, pgi, pgk, gpmI, ytjC, gpmA, pps, pykA, pykF, tpiA